OxyA, Cytochrome P450 (MITE MITE0000026; uniprot UPI00021436EE, genpept AEI58868.1)

Organism: Amycolatopsis balhimycina DSM 5908
Cluster: balhimycin (MIBiG BGC0000311)
Cofactors: Heme, Fe
Entry retired

Reaction 1: cyclization. Introduces the second crosslink (biaryl ether).
  CC(C)CC(N)C(=O)NC(C(=O)NC(CC(N)=O)C(=O)NC1C(=O)NC(c2ccc(O)cc2)C(=O)NC(C(=O)O)C(O)c2ccc(c(Cl)c2)Oc2cc1ccc2O)C(O)c1ccc(O)c(Cl)c1 => CC(C)CC(N)C(=O)NC1C(=O)NC(CC(N)=O)C(=O)NC2C(=O)NC(c3ccc(O)cc3)C(=O)NC(C(=O)O)C(O)c3ccc(c(Cl)c3)Oc3cc2cc(c3O)Oc2ccc(cc2Cl)C1O [intermediate]
  reaction SMARTS: [#6:1]-[#6:2](-[#6:67])-[#6:3]-[#6:4](-[#7:66])-[#6:5](=[#8:65])-[#7:6]-[#6:7](-[#6:55](-[#8:64])-[#6:56]1:[#6:63]:[#6:62]:[#6:60](-[#8:61]):[#6:58](-[Cl:59]):[#6:57]:1)-[#6:8](=[#8:54])-[#7:9]-[#6:10](-[#6:50]-[#6:51](-[#7:53])=[#8:52])-[#6:11](=[#8:49])-[#7:12]-[#6:13]1-[#6:42](=[#8:43])-[#7:41]-[#6:33](-[#6:34]2:[#6:40]:[#6:39]:[#6:37](-[#8:38]):[#6:36]:[#6:35]:2)-[#6:31](=[#8:32])-[#7:30]-[#6:26](-[#6:27](-[#8:29])=[#8:28])-[#6:24](-[#8:25])-[#6:21]2:[#6:22]:[#6:23]:[#6:18](:[#6:19](-[Cl:44]):[#6:20]:2)-[#8:17]-[#6:16]2:[#6:45](:[#6:47]:[#6:48]:[#6:14]-1:[#6:15]:2)-[#8:46]>>[#6:1]-[#6:2](-[#6:67])-[#6:3]-[#6:4](-[#7:66])-[#6:5](=[#8:65])-[#7:6]-[#6:7]1-[#6:55](-[#8:64])-[#6:56]2:[#6:63]:[#6:62]:[#6:60](-[#8:61]-[#6:47]3:[#6:48]:[#6:14]4:[#6:15]:[#6:16](:[#6:45]:3-[#8:46])-[#8:17]-[#6:18]3:[#6:23]:[#6:22]:[#6:21](-[#6:24](-[#6:26](-[#7:30]-[#6:31](-[#6:33](-[#7:41]-[#6:42](=[#8:43])-[#6:13]-4-[#7:12]-[#6:11](=[#8:49])-[#6:10](-[#6:50]-[#6:51](-[#7:53])=[#8:52])-[#7:9]-[#6:8]-1=[#8:54])-[#6:34]1:[#6:40]:[#6:39]:[#6:37](-[#8:38]):[#6:36]:[#6:35]:1)=[#8:32])-[#6:27](-[#8:29])=[#8:28])-[#8:25]):[#6:20]:[#6:19]:3-[Cl:44]):[#6:58](-[Cl:59]):[#6:57]:2
  evidence: Knock-out studies; doi:10.1002/1521-3773(20011217)40:24%3C4688::aid-anie4688%3E3.0.co;2-m, doi:10.1016/j.jbiotec.2006.04.009

References: doi:10.1016/j.jbiotec.2006.04.009, doi:10.1128/AAC.43.7.1565, doi:10.1002/1521-3773(20011217)40:24%3C4688::aid-anie4688%3E3.0.co;2-m